Organism: Homo sapiens
Source: UbiBrowser, known E3 ligase substrates

Substrates (1):
- SOX2 (SRY-box transcription factor 2): PMID 26292759

E3 family: RING
E3 ubiquitin ligase: ANAPC10 (anaphase promoting complex subunit 10)
